References for The Whipworm Stichosome Porin (WSP) Family (TC 1.C.15)

Barker, G.C. and D.A.P. Bundy (1999). Isolation of a gene family that encodes the porin-like proteins from the human parasite nematode Trichuris trichiura. Gene 229: 131-136.
Drake, L.J., G.C. Barker, Y. Korachev, M. Lab, H. Brookes and D.A.P. Bundy (1998). Molecular and functional characterisation of a recombinant protein of Trichuris trichiura. Proc. R. Soc. Lond. B 265: 1559-1565.
Drake, L.J., Y. Korachev, L. Bashford, M. Djamgoz, D. Wakelin, F. Ashall and D.A.P. Bundy (1994). The major secreted protein of the whipworm, Trichuris, is a pore-forming protein. Proc. R. Soc. Lond. B 257: 255-261.
Drenth, J., B.W. Low, J.S. Richardson and C.S. Wright (1980). The toxin-agglutinin fold. A new group of small protein structures organized around a four-disulfide core. J. Biol. Chem. 255: 2652-2655.